Organism: Homo sapiens

Regulation collected from pathway and interaction resources:
1. TP53 (Cellular tumor antigen p53) represses transcription of [this gene product] [TransmiR; PMID 26886852]

Target: hsa-miR-4521
Identifier: MIMAT0019058